BIN3-IT1 (Homo sapiens): relations recorded in Comparative Toxicogenomics Database

BIN3-IT1 is affected by methotrexate [PMID 24449571]; paracetamol [PMID 26690555]; sodium arsenite [PMID 29301061]; valproic acid [PMID 29154799].